Caption: Signaling pathway for proceeding from FosB or ΔFosB/Δ2ΔFosB toward thrombospondin 1/TGF-β1, which regulates cell-matrix adhesion. Thrombospondin 1/TGF-β1 signaling, which may be negatively regulated by Jun/Fos complexes (active AP-1), enhances cell-matrix adhesion and up-regulates genes for basement membrane proteins through fosB gene expression. ΔFosB and Δ2ΔFosB antagonize not only FosB but also other Fos family members (Fos) constituting the major AP-1 complexes with the three Jun proteins (Jun), and they may up-regulate the TGF-β1 signaling pathway independent of intrinsic AP-1 activity. See details in the text and Supplemental Figure S2. Red represents up-regulated genes and blue indicates down-regulated genes.
Paper: Antagonistic Regulation of Cell-Matrix Adhesion by FosB and ΔFosB/Δ2ΔFosB Encoded by Alternatively Spliced Forms of fosB Transcripts. Yoshinori N. Ohnishi, et al. Mol Biol Cell. 2008 Nov;19(11):4717-4729. PMC2575163, Figure 8
Pathway figure: Signaling pathway for proceeding from FosB toward thrombospondin 1/TGFB1
